A drug

[Properties]
- Formula: C18H18ClNO4
- Exact mass: 347.0924
- Mol weight: 347.79

[Efficacy]
- Choleretic

The drug described above: Clanobutin (INN)
KEGG drug D07708
Also called: Bykahepar [veterinary] (TN)

[Cross-references]
- CAS: 30544-61-7
- PubChem: 51092005
- LigandBox: D07708
- J-GLOBAL: J20.282G
